Protein complexes predicted from mass spectrometry experiments, hu.MAP 3.0, confidence level 2 of 6 (1 is the highest)
Organism: Homo sapiens

Complex 06229.1: ANO4, ANO6
Complex 06230.1: AP3B1, AP3D1, AP3B2, AP3S1
Complex 06231.1: WDHD1, CA10
Complex 06232.1: CNKSR3, SAMD10, ARHGAP39
Complex 06233.1: RBP1, ARID5B, GON4L, MIER3, H2BC26, BAHD1
Complex 06234.1: ELOA, CDC73, CTR9
Complex 06235.1: TTC3, SPANXN2
Complex 06236.1: NECTIN1, NECTIN3
Complex 06237.1: TMEM97, PCDHB8, PCDHB10, PCDHB9, PCDHB4, PCDHB3
Complex 06238.1: TRIM28, ZNF124, ZNF674, KRABD4, ZNF343, KRABD5
Complex 06239.1: CACNG1, AACS
Complex 06240.1: ARMC10, FBXL17, KLHL3
Complex 06241.1: SRC, GAP43, GNAZ, SLC25A41, AIDA, MVB12B
Complex 06242.1: ZNF213, ZSCAN22, ZSCAN20, ZNF165, ZKSCAN2, ZSCAN29, ZKSCAN4
Complex 06243.1: C16orf96, CBL, GRB2, SOS2
Complex 06244.1: PEX10, ADH7, MTCL3, SLC38A3, SCN3B, ERG28
Complex 06245.1: CHMP4C, CYRIA, CYRIB
Complex 06246.1: SLURP1, SEMA3B, SDSL
Complex 06247.1: SCD, EI24, SCAMP3, AGPAT2, SCAMP2, SURF4, TM9SF1, ACSL4, ATP5PD, ATP5MG, PIGN, CDS2, STARD3NL, RPN2, ATP2A2, UQCRC2, KDELR1, ATP5PB, SLC7A1, ABCC1, STT3A, PTDSS1, ATP5MF, TMEM33, UBE2G2, SEC61A1, OXA1L, UBE3C, DHCR24, TRAM1, GPAT3, WLS, SLC61A1, VKORC1L1, SLC30A7, LPCAT1, HM13, THEM6, LPGAT1, TNPO1, SLC67A1, CERS2, CHP1, SIGMAR1, PGAP4, TMEM70, PTDSS2, FANCD2, YIPF3, DERL2, TMEM126A, SLC38A1, HEATR1, ATP13A3, TM9SF3, CLN6, TMEM161A, HACD3, DHCR7, AMFR, TMCO1, TELO2, TMEM184B, AUP1, CEPT1
Complex 06248.1: CDK17, CDK18, TTC29
Complex 06249.1: GGCX, ELOVL1
Complex 06250.1: LYPD3, TMC4, DNAJC22, PIGS, ULBP2, TMEM245, PIGU
Complex 06251.1: USP19, PSEN2, IRF3
Complex 06252.1: INPPL1, RTL10, THRSP
Complex 06253.1: IQCE, RFFL
Complex 06254.1: HTRA2, CXCL1, TRAF2, TRAF1, BIRC3, IKBKE, TANK, DIABLO, TBK1
Complex 06255.1: OFD1, CEP43, CSPP1, KIAA0753, CCDC14, C2CD3, CEP78, CCDC18, CEP350, TTLL5, MCM10, SPICE1, PIBF1, TBC1D31, CEP95, CCDC138, CEP20, CCDC77, CEP72, WRAP73, SSX2IP, CCDC61
Complex 06256.1: UGT1A5, LAPTM4A, SUN3
Complex 06257.1: COQ9, PGA4, GNL1, RPIA, PHPT1, NTNG1
Complex 06258.1: P3H1, FAM163A, TOR4A
Complex 06259.1: RNASE2, RNH1, HOXB4, HOXA6, RNASE4, HOXA4
Complex 06260.1: CCDC186, TEPSIN
Complex 06261.1: SLC10A1, PLAC9, ZNF114, CUEDC1
Complex 06262.1: ATE1, REG4
Complex 06263.1: AASS, HIGD1A
Complex 06264.1: ACAA1, MTHFD2
Complex 06265.1: NKX2-5, ARHGAP27, ARHGAP12, SHANK3, ASAP1, PRR12
Complex 06266.1: ABCB8, GPR55
Complex 06267.1: TP53, CUL7, CCDC183, CUL9
Complex 06268.1: SEC14L2, SPANXN2
